Caption: Autotaxin-lysophosphatidic acid signaling axis regulates adipose tissue development and glucose homeostasis in obesity. In adipose tissue, especially in mature adipocytes, the elevated expression of AXT leads to production of LPA and then induced proliferation of preadipocytes via LPA1 through Ras-Raf-MEK-ERK pathway. On the other hand, LPA inhibits differentiation of white and brown preadipocytes, which is mediated by LPA1via the Rho-ROCK pathway. Short-term insulin treatment increases ATX secretion in adipocytes via PI3K/Akt-mTOR pathway, whereas long-term insulin treatment reduces ATX activity. LPA produced by ATX in obesity has a tonic inhibitory effect on glucose homeostasis through inhibition of insulin secretion in isolated pancreas islets, increase of glucose transport in myocyte and adipocytes via GLUT4 translocation in a PI3K dependent manner, and elevation of glycogenolysis in hepatocytes. ROCK: Rho-associated kinase; PI3K: Phosphatidylinositol 3-kinase; MEK: Mitogen-activated protein kinase; ERK: Extracellular signal-regulated kinase; Akt: Protein kinase B; mTOR: Mammalian target of rapamycin; GLUT4: Glucose transporter type 4.
Paper: Production of extracellular lysophosphatidic acid in the regulation of adipocyte functions and liver fibrosis. Fang Yang, et al. World J Gastroenterol. 2018 Sep 28;24(36):4132-4151. PMC6158478, F4
Pathway figure: Autotaxin-lysophosphatidic acid signaling axis regulates adipose tissue development and glucose homeostasis in obesity
